MNXR185510: reaction in the MetaNetX namespace

Reaction: (R)-lactate (MNXM1371362) + H(+) (MNXM1) + PROT-CYS (MNXM680837) = S-(1-hydroxy-2-oxopropyl)-L-cysteine residue (MNXM163572) + H2O (WATER)
Mass and charge balanced.

The same reaction in each source database:
- ModelSEED rxn44058: H2O + Protein-Cysteine-Hemithioacetal = H+ + D-Lactate + PROT-CYS
